benzamide
organism not stated, Comparative Toxicogenomics Database, MeSH C037689

Benzamide analog binds to protein:
- DRD3, DRD4 (PMID 10638823)

Benzamide results in decreased activity of protein:
- PARP1 (PMID 14769338)

Interactions in context:
- benzamide analog binds to and results in increased activity of GCK protein (PMID 20138764)
